Organism: Homo sapiens

Regulation collected from pathway and interaction resources:
1. FOXP3 (Forkhead box protein P3) regulates transcription of [this gene product] [HTRIdb; PMID 20554955]
2. HIF1A (Hypoxia-inducible factor 1-alpha) regulates transcription of [this gene product] [HTRIdb; PMID 19828020]

Intercellular roles and location: intracellular, transmembrane

Target: METTL23
Identifier: Q86XA0
Protein name: Histone-arginine methyltransferase METTL23